BAT2 (SGD:S000003909)
Organism: Saccharomyces cerevisiae S288C
Type: Gene Ontology causal activity model

Annotated activities:
- BAT2 has branched-chain-amino-acid:2-oxoglutarate transaminase activity [PMID 8798704]
- BAT2 acts in branched-chain amino acid biosynthetic process [PMID 8798704]
- BAT2 acts in branched-chain amino acid catabolic process [PMID 8702755]
Other statements:
- BAT2 (located in cytoplasm) [PMID 14562095]
- BAT2 (located in nucleus) [PMID 14562095]